Pathway: L-serine biosynthesis
Organism: Legionella pneumophila (strain Paris)

Class: Amino-acid biosynthesis

Sub-pathway: L-serine from 3-phospho-D-glycerate
Step 2 of 3: Phosphoserine aminotransferase, gene serC (lpp1373), UniProt Q5X5E7, EC 2.6.1.52
  O-phospho-L-serine + 2-oxoglutarate = 3-phosphooxypyruvate + L-glutamate [RHEA:14329]
  4-(phosphooxy)-L-threonine + 2-oxoglutarate = (R)-3-hydroxy-2-oxo-4-phosphooxybutanoate + L-glutamate [RHEA:16573]
  Cofactors: pyridoxal 5'-phosphate
  Location: Cytoplasm
  Function: Catalyzes the reversible conversion of 3-phosphohydroxypyruvate to phosphoserine and of 3-hydroxy-2-oxo-4-phosphonooxybutanoate to phosphohydroxythreonine.
  Evidence for the pathway: by sequence model
